trm732
Schizosaccharomyces pombe, Gene Ontology annotations (PomBase)

Regulator gene: SPCC1494.07, tRNA methylation protein

Targets (1):
- trm7 (SPAC4F10.03c), tRNA 2'-O-ribose methyltransferase: target of enzyme regulator activity, experiment, PMID 25404562
